GDP-D-glycero-alpha-D-manno-heptose + 2-oxoglutarate = GDP-D-glycero-4-keto-alpha-D-lyxo-heptose + (S)-2-hydroxyglutarate
Rhea reaction RHEA:70211

Left side:
- GDP-D-glycero-alpha-D-manno-heptose [GDP-D-glycero-α-D-manno-heptose(2−)]: CHEBI:59971; formula C17H25N5O17P2, charge -2; SMILES Nc1nc2c(ncn2[C@@H]2O[C@H](COP(=O)([O-])OP(=O)([O-])O[C@H]3O[C@H]([C@H](O)CO)[C@@H](O)[C@H](O)[C@@H]3O)[C@@H](O)[C@H]2O)c(=O)[nH]1
- 2-oxoglutarate [2-oxoglutarate(2−)]: CHEBI:16810; formula C5H4O5, charge -2; SMILES O=C([O-])CCC(=O)C(=O)[O-]
Right side:
- GDP-D-glycero-4-keto-alpha-D-lyxo-heptose [GDP-D-glycero-4-keto-α-D-lyxo-heptose(2−)]: CHEBI:189049; formula C17H23N5O17P2, charge -2; SMILES Nc1nc2c(ncn2[C@@H]2O[C@H](COP(=O)([O-])OP(=O)([O-])O[C@H]3O[C@H]([C@H](O)CO)C(=O)[C@H](O)[C@@H]3O)[C@@H](O)[C@H]2O)c(=O)[nH]1
- (S)-2-hydroxyglutarate [(S)-2-hydroxyglutarate(2−)]: CHEBI:16782; formula C5H6O5, charge -2; SMILES O=C([O-])CC[C@H](O)C(=O)[O-]
Reaction SMILES (left to right): [H][C@]1([C@H](O)CO)O[C@H](OP(=O)([O-])OP(=O)([O-])OC[C@H]2O[C@@H](N3C=NC4=C3N=C(N)NC4=O)[C@H](O)[C@@H]2O)[C@@H](O)[C@@H](O)[C@@H]1O.O=C([O-])CCC(=O)C(=O)[O-]>>[H][C@]1([C@H](O)CO)O[C@H](OP(=O)([O-])OP(=O)([O-])OC[C@H]2O[C@@H](N3C=NC4=C3N=C(N)NC4=O)[C@H](O)[C@@H]2O)[C@@H](O)[C@@H](O)C1=O.O=C([O-])CC[C@H](O)C(=O)[O-]
Status: approved, chemically balanced.

Enzymes curated in Swiss-Prot (1 proteins, 1 organisms):
- Campylobacter jejuni subsp. jejuni serotype O:2 (strain ATCC 700819 / NCTC 11168): Cj1427c, GDP-D-glycero-alpha-D-manno-heptose dehydrogenase (Q0P8I7; experimental; PMID:32168448)

Literature: PMID:32168448
